Protein: Shtn1 (shootin 1)
Species: Rattus norvegicus
Database: PhosphoSitePlus regulatory sites
Protein type: Unknown function
UniProt: A0MZ67

Modified sites with a known effect (2):
- S101 phosphorylation: NKTLKRIsMLYMAKL | function: molecular association, regulation; intracellular localization | process: cell motility, induced; cytoskeletal reorganization | protein binding: Cortactin (induced) | note: SHOT1 phosphorylation increases binding affinity with F-Actin and induces axonal outgrowth; signal?force transduction in axon outgrowth | PMID 23453953; 26261183
- S249 phosphorylation: QNKLKRQsHLLLQSS | function: molecular association, regulation; intracellular localization | process: cell motility, induced; cytoskeletal reorganization | protein binding: Cortactin (induced) | note: SHOT1 phosphorylation increases binding affinity with F-Actin and induces axonal outgrowth; signal?force transduction in axon outgrowth | PMID 23453953; 26261183
